Guacetisal (INN)
KEGG drug D07292
Also called: Prontomucil (TN)

Properties:
Formula: C16H14O5
Exact mass: 286.0841
Mol weight: 286.28

Efficacy:
Analgesic, Antipyretic, Expectorant

Interactions:
DDI search

Class:
Anti-inflammatory
DG01504  Nonsteroidal anti-inflammatory drug (NSAID)
DG01909  Anti-inflammatory drug, salicylic acid derivatives

Classification:
Anatomical Therapeutic Chemical (ATC) classification > N NERVOUS SYSTEM > N02 ANALGESICS > N02B OTHER ANALGESICS AND ANTIPYRETICS > N02BA Salicylic acid and derivatives > N02BA14 Guacetisal
Drug groups > Anti-inflammatory > DG01504  Nonsteroidal anti-inflammatory drug (NSAID) > DG01909  Anti-inflammatory drug, salicylic acid derivatives

Comment:
Salicylic acid derivative
ATC code: N02BA14

Cross-references:
CAS: 55482-89-8
PubChem: 51091629
LigandBox: D07292
NIKKAJI: J11.438C
